Curated chemical-gene interactions, Comparative Toxicogenomics Database
Organism: Mus musculus

Effects on cell and tissue processes:
- the compound results in increased cellular metabolic process, in Hepatocytes, Cell Line, Transformed (PMID 39862944)

Compound: gypenoside XLVI (MeSH C000628840)
